# ITM2;Unknown_function
Organism: Homo sapiens
Source: Almen2009, classes

Members (3):
- ITM2A, ITM2B, ITM2C